NPY4R2: pathway-derived functional interactions
Reactome functional interaction network. Organism: Homo sapiens.

- NPY4R2 acts on [activation] AKAP8, EIF2S1, EIF2S2, EIF2S3B, H3-3A, MAPK3, PRKAG1, PRKAR2A, PRKAR2B.